Organism: Mus musculus

Receptors in cell-cell communication lists:
1. Pla2r1 (Secretory phospholipase A2 receptor): listed by CellTalkDB, ConnectomeDB2025; inferred from the human pair; PMID 10922494

Ligand: Pla2g1b
Protein name: Phospholipase A2